# Galeterone (USAN)
KEGG drug D10125

[Properties]
Formula: C26H32N2O
Exact mass: 388.2515
Mol weight: 388.54

[Efficacy]
Antineoplastic, Androgen synthesis inhibitor

[Targets]
CYP17A1

[Pathways of the targets]
Steroid hormone biosynthesis (hsa00140)

[Class]
Antineoplastic
DG01591  Androgen receptor antagonist
DG01623  Steroid-type antiandrogen

[Classification]
Drug groups > Antineoplastic > DG01591  Androgen receptor antagonist > DG01623  Steroid-type antiandrogen
Target-based classification of drugs > Enzymes > Oxidoreductases (EC1) > Cytochrome P450 > CYP17A1

[Comment]
Treatment of prostate cancer

[Cross-references]
CAS: 851983-85-2
PubChem: 135626843
ChEBI: 177536
PDB-CCD: TOK[PDBj]
LigandBox: D10125
